Phosphatidylethanolamine biosynthesis in Pasteurella multocida (strain Pm70)

Class: Phospholipid metabolism

Sub-pathway: phosphatidylethanolamine from CDP-diacylglycerol
Step 2 of 2: Phosphatidylserine decarboxylase proenzyme, gene psd (PM1899), UniProt Q9CJU2, EC 4.1.1.65
  a 1,2-diacyl-sn-glycero-3-phospho-L-serine + H(+) = a 1,2-diacyl-sn-glycero-3-phosphoethanolamine + CO2 [RHEA:20828]
  Cofactors: pyruvate
  Location: Cell membrane; Peripheral membrane protein
  Function: Catalyzes the formation of phosphatidylethanolamine (PtdEtn) from phosphatidylserine (PtdSer).
  Evidence for the pathway: by sequence model
